Compound: alpha-D-Ribose 5-phosphate
KEGG compound C03736

Properties
- Formula: C5H11O8P
- Exact mass: 230.0192
- Mol weight: 230.11

Cross-references
- PubChem: 6499
- ChEBI: 18189
- PDB-CCD: HSX[PDBj]
- NIKKAJI: J1.011.724K
